Participants:
- butan-1-ol: CHEBI:28885; formula C4H10O, charge 0; SMILES CCCCO
- NAD(+) [NAD(1−)]: CHEBI:57540; formula C21H26N7O14P2, charge -1; SMILES NC(=O)c1ccc[n+]([C@@H]2O[C@H](COP(=O)([O-])OP(=O)([O-])OC[C@H]3O[C@@H](n4cnc5c(N)ncnc54)[C@H](O)[C@@H]3O)[C@@H](O)[C@H]2O)c1
- butanal: CHEBI:15743; formula C4H8O, charge 0; SMILES CCCC=O
- NADH [NADH(2−)]: CHEBI:57945; formula C21H27N7O14P2, charge -2; SMILES NC(=O)C1=CN([C@@H]2O[C@H](COP(=O)([O-])OP(=O)([O-])OC[C@H]3O[C@@H](n4cnc5c(N)ncnc54)[C@H](O)[C@@H]3O)[C@@H](O)[C@H]2O)C=CC1
- H(+) [hydron]: CHEBI:15378; formula H, charge 1; SMILES [H+]
Reaction SMILES (left to right): CCCCO.NC(=O)C1=CC=C[N+]([C@@H]2O[C@H](COP(=O)([O-])OP(=O)([O-])OC[C@H]3O[C@@H](N4C=NC5=C4N=CN=C5N)[C@H](O)[C@@H]3O)[C@@H](O)[C@H]2O)=C1>>[H]C(=O)CCC.NC(=O)C1=CN([C@@H]2O[C@H](COP(=O)([O-])OP(=O)([O-])OC[C@H]3O[C@@H](N4C=NC5=C4N=CN=C5N)[C@H](O)[C@@H]3O)[C@@H](O)[C@H]2O)C=CC1.[H+]
Status: approved, chemically balanced.

Enzymes curated in Swiss-Prot (14 proteins, 9 organisms):
- Escherichia coli (strain K12): yiaY, Probable L-threonine dehydrogenase (P37686; experimental; PMID:24651643)
- Homo sapiens (Human): ADH1B, Alcohol dehydrogenase 1B (P00325; physiological direction left-to-right; experimental; PMID:2738060, PMID:3676282); ADH1C, Alcohol dehydrogenase 1C (P00326; physiological direction left-to-right; experimental; PMID:2738060); ADH1A, Alcohol dehydrogenase 1A (P07327; physiological direction left-to-right; experimental; PMID:2738060)
- Macaca mulatta (Rhesus macaque): ADH1A, Alcohol dehydrogenase 1A (P28469; physiological direction left-to-right; experimental; PMID:1618764)
- Moraxella sp. (strain TAE123): adh, Alcohol dehydrogenase (Q8GIX7; physiological direction left-to-right; experimental; PMID:9660191)
- Saccharomyces cerevisiae (strain ATCC 204508 / S288c) (Baker's yeast): ADH1, Alcohol dehydrogenase 1 (P00330; physiological direction left-to-right and right-to-left; experimental; PMID:170911, PMID:3546317, PMID:4352908, PMID:241323); ADH2, Alcohol dehydrogenase 2 (P00331; physiological direction left-to-right; experimental; PMID:3546317); ADH3, Alcohol dehydrogenase 3, mitochondrial (P07246; physiological direction left-to-right; experimental; PMID:3546317)
- Thermococcus barophilus: TBCH5v1_0547, Alcohol dehydrogenase (A0A0S1X9S7; experimental; PMID:33428959)
- Pan troglodytes (Chimpanzee): ADH1B, Alcohol dehydrogenase 1B (Q5R1W2; physiological direction left-to-right; by similarity)
- Papio hamadryas (Hamadryas baboon): ADH1C, Alcohol dehydrogenase 1C (O97959; physiological direction left-to-right; by similarity); ADH1B, Alcohol dehydrogenase 1B (P14139; physiological direction left-to-right; by similarity)
- Pongo abelii (Sumatran orangutan) (Pongo pygmaeus abelii): ADH1A, Alcohol dehydrogenase 1A (Q5RBP7; physiological direction left-to-right; by similarity)

Literature: PMID:9660191

These participants make up RHEA:33199: butan-1-ol + NAD(+) = butanal + NADH + H(+)
Gene Ontology function: GO:1990362 butanol dehydrogenase (NAD+) activity
Cross-references: KEGG R03544; MetaCyc RXN-161
Specific form of: a primary alcohol + NAD(+) = an aldehyde + NADH + H(+) (RHEA:10736)
